Pathway figure: New insights in ferroptosis: Potential therapeutic targets for the treatment of ischemic stroke
Paper: New insights in ferroptosis: Potential therapeutic targets for the treatment of ischemic stroke. Ziqing Wei, et al. Front Pharmacol. 2022;13:1020918. PMC9679292, F2
Possible Homo sapiens genes, matched automatically to the figure's text: ADA, CBS, GLS, CTH, TXNRD1, ACSL4, GSS, FER, GSR, LPCAT3, GPX4

Caption: Regulatory mechanisms of ferroptosis. The primary metabolism involved in ferroptosis can be roughly divided into three categories: iron metabolism, System Xc−/GSH/GPX4 pathway, and lipid peroxidation. Besides, the FSP1-CoQ10-NAD(P)H pathway, which exists as an independent parallel system with GPX4 and GSH, inhibits phospholipid peroxidation and ferroptosis.
